Subunit: IQGAP1
Organism: Homo sapiens

Complexes listed under this subunit:
IQGAP1 x4 [PDB; PDB:5l0o, PDB:3i6x]
IQGAP1-CXCR2 complex: CXCR2, IQGAP1 [CORUM; PMID 21876773]